Tor1aip1 (MGI:MGI:3582693)
GO-CAM causal activity model. Organism: Mus musculus.

Annotated activities:
- Tor1aip1 acts causally upstream of or within nuclear membrane organization (occurs in fibroblast) [genetic interaction: PMID 20457914]
- Tor1aip1 acts causally upstream of or within nuclear membrane organization (occurs in neuron) [mutant phenotype: PMID 20457914]
- Tor1aip1 acts causally upstream of or within nuclear membrane organization (occurs in brain) [mutant phenotype: PMID 20457914]
- Tor1aip1 acts causally upstream of or within protein localization to nuclear envelope (primary input Tor1b) [mutant phenotype: PMID 20457914]
- Tor1aip1 acts causally upstream of or within protein localization to nuclear envelope (primary input Tor1a) [mutant phenotype: PMID 20457914]
- Tor1aip1 acts causally upstream of or within nuclear membrane organization (occurs in liver) [mutant phenotype: PMID 20457914]
- Tor1aip1 has protein binding; input Tor2a [physical interaction: PMID 20457914]
- Tor1aip1 has protein binding; input Tor3a [physical interaction: PMID 20457914]
- Tor1aip1 has protein binding; input Tor1a [physical interaction: PMID 15767459]
- Tor1aip1 has protein binding; input Tor1b [physical interaction: PMID 20457914]
Other statements:
- Tor1aip1 (located in nuclear envelope (part of cerebral cortex; part of neuron)) [direct assay: PMID 20457914]
- Tor1aip1 (located in nuclear envelope) [direct assay: PMID 15767459]